Codeine Action Pathway
Source: PathBank, through Pathway Commons. Organism: Homo sapiens.
Genes (39): ABCC8, ALG10B, ATP1A1, ATP1A2, ATP1A3, ATP1A4, ATP1B1, ATP1B2, ATP1B3, CACNA1A, CACNA1C, CACNA1G, CACNA1H, CACNA2D2, CACNB1, CHRNA4, CHRNB2, CYP2D6, CYP3A4, FXYD2, GRIN1, GRIN2A, GRIN3A, KCND2, KCNE2, KCNH2, KCNIP2, KCNQ2, KCNQ3, KCNQ4, KCNQ5, ORAI1, SCN10A, SCN1B, SCN5A, SNTA1, SNTB1, SNTB2, UGT2B7
Small molecules (10): Codeine-6-glucuronide; UDP; UDP-alpha-D-glucuronic acid; calcium(2+); codeine; formaldehyde; morphine; norcodeine; potassium(1+); sodium(1+)
These relations were computed from reaction records, so a cited paper may support only one of the underlying steps.

Relations between its molecules:
- Each of ABCC8, KCND2, KCNE2, KCNH2, KCNIP2 catalyses a step that precedes the step catalysed by ATP1A1, ATP1A2, ATP1A3, ATP1A4, ATP1B1, ATP1B2, ATP1B3, FXYD2 [PMID 2430951, 2477373, 2559024, 2838329, 8798450, 8918259 and 64 more].
- ALG10B catalyses a step that precedes the step catalysed by ATP1A1, ATP1A2, ATP1A3, ATP1A4, ATP1B1, ATP1B2, ATP1B3, FXYD2.
- Each of ATP1A1, ATP1A2, ATP1A3, ATP1A4, ATP1B1, ATP1B2, ATP1B3, FXYD2 catalyses a step that precedes the step catalysed by CHRNA4, CHRNB2, SCN10A, SCN1B, SCN5A [PMID 1309946, 1325650, 2430951, 2477373, 2559024, 2838329 and 51 more]; SNTA1, SNTB1, SNTB2.
- Each of CHRNA4, CHRNB2 catalyses a step that precedes the step catalysed by ATP1A1, ATP1A2, ATP1A3, ATP1A4, ATP1B1, ATP1B2, ATP1B3, FXYD2 [PMID 1309946, 1325650, 2430951, 2477373, 2559024, 2838329 and 51 more].
- CYP2D6 catalyses a step that precedes the step catalysed by UGT2B7 [PMID 11186130, 12756209, 12920162, 15286053, 15611481, 15625333 and 3 more].
- codeine is consumed under control of CYP2D6 [PMID 10911933, 11823760, 15286053, 15625333, 16595712, 17470523 and 2 more]; CYP3A4 [PMID 15286053, 16595712]; UGT2B7.
- UDP-alpha-D-glucuronic acid is consumed under control of UGT2B7.
- codeine is used to produce Codeine-6-glucuronide, UDP, formaldehyde, morphine, norcodeine.
- UDP-alpha-D-glucuronic acid is used to produce Codeine-6-glucuronide, UDP.
- CYP2D6 controls production of formaldehyde; morphine [PMID 15625333, 16595712, 21241245].
- CYP3A4 controls production of formaldehyde [PMID 9586962]; norcodeine [PMID 16595712].
- UGT2B7 controls production of UDP [PMID 8687483, 16258079]; Codeine-6-glucuronide.
- codeine reacts with UDP-alpha-D-glucuronic acid.
- Each of ABCC8, KCND2, KCNE2, KCNH2, KCNIP2 controls transport of the chemical potassium(1+) [PMID 9023774, 9230439, 9452476, 9831708, 10025409, 10219239 and 51 more].
- ALG10B controls transport of the chemical potassium(1+).
- Each of CACNA1A, CACNB1, GRIN1, GRIN2A, ORAI1 controls transport of the chemical calcium(2+) [PMID 1309948, 2457808, 2844759, 5961668, 6218823, 8107964 and 49 more].
- Each of CACNA1C, CACNA2D2 controls transport of the chemical calcium(2+) [PMID 1309948, 2457808, 2844759, 5961668, 6218823, 7641683 and 63 more].
- Each of CACNA1G, CACNA1H, GRIN3A, KCNQ2, KCNQ3, KCNQ4, KCNQ5 controls transport of the chemical calcium(2+).
- Each of CHRNA4, CHRNB2 controls transport of the chemical sodium(1+) [PMID 1309946, 1325650, 7720699, 8626462, 8987816, 9037075 and 38 more]; potassium(1+); calcium(2+) [PMID 1309948, 2457808, 2844759, 5961668, 6218823, 8107964 and 49 more].
- Each of SCN10A, SCN1B, SCN5A controls transport of the chemical sodium(1+) [PMID 1309946, 1325650, 7720699, 8626462, 8987816, 9037075 and 38 more].
- Each of SNTA1, SNTB1, SNTB2 controls transport of the chemical sodium(1+).
- Found in complexes with one another: ATP1A1, ATP1A2, ATP1A3, ATP1A4, ATP1B1, ATP1B2, ATP1B3, FXYD2 [PMID 14681455, 18075585, 19542013, 21228272, 25772291, 35803952 and 1 more].
- Found in complexes with one another: CACNA1A, CACNA2D2, CACNB1.
- Found in complexes with one another: GRIN1, GRIN2A, GRIN3A [PMID 14681455, 18184566, 19793963, 22246434, 24386575, 25556790 and 1 more].
- Found in complexes with one another: CHRNA4, CHRNB2 [PMID 12202488].
- Found in complexes with one another: KCND2, KCNIP2 [PMID 11747815, 14681455].
- Found in complexes with one another: SCN10A, SCN1B.